Signaling by Semaphorin
Organism: Homo sapiens
Source: CellPhoneDB v5

Ligand -> receptor pairs (+ joins subunits):
SEMA3E -> PLXND1 (ligand-receptor; PMID 22325954)
SEMA7A -> PLXNC1 (ligand-receptor; PMID 22325954)
SEMA7A -> ITGB1+ITGA1 (ligand-receptor; PMID 22325954)
SEMA3F -> NRP2 (ligand-receptor)
SEMA5A -> PLXNB3 (ligand-receptor)
SEMA3A -> NRP1 (ligand-receptor)
SEMA3A -> NRP1+PLXNA1 (ligand-receptor; PMID 22325954)
SEMA3A -> NRP1+PLXNA2 (ligand-receptor; PMID 22325954)
SEMA3A -> NRP1+PLXNA3 (ligand-receptor; PMID 22325954)
SEMA3A -> NRP1+PLXNA4 (ligand-receptor; PMID 22325954)
SEMA6D -> PLXNA1+KDR (ligand-receptor; PMID 22325954)
SEMA6D -> PLXNA1+TREM2+TYROBP (ligand-receptor; PMID 22325954)
SEMA4D -> PLXNB2 (ligand-receptor; PMID 22325954)
SEMA4D -> PLXNB1 (ligand-receptor; PMID 22325954)
SEMA4D -> PTPRC (ligand-receptor; PMID 22325954)
SEMA4D -> CD72 (ligand-receptor; PMID 22325954)
SEMA3C -> NRP2 (ligand-receptor)
SEMA4C -> PLXNB2 (ligand-receptor)
SEMA6A -> NRP1+PLXNA2 (ligand-receptor)
SEMA4A -> PLXND1 (ligand-receptor; PMID 22325954)
SEMA4G -> PLXNB2 (ligand-receptor)

Ligand-side genes: SEMA3A (Semaphorin-3A); SEMA3C (Semaphorin-3C); SEMA3E (Semaphorin-3E); SEMA3F (Semaphorin-3F); SEMA4A (Semaphorin-4A); SEMA4C (Semaphorin-4C); SEMA4D (Semaphorin-4D); SEMA4G (Semaphorin-4G); SEMA5A (Semaphorin-5A); SEMA6A (Semaphorin-6A); SEMA6D (Semaphorin-6D); SEMA7A (Semaphorin-7A)
Receptor genes: CD72 (B-cell differentiation antigen CD72); ITGA1 (Integrin alpha-1); ITGB1 (Integrin beta-1); KDR (Vascular endothelial growth factor receptor 2); NRP1 (Neuropilin-1); NRP2 (Neuropilin-2); PLXNA1 (Plexin-A1); PLXNA2 (Plexin-A2); PLXNA3 (Plexin-A3); PLXNA4 (Plexin-A4); PLXNB1 (Plexin-B1); PLXNB2 (Plexin-B2); PLXNB3 (Plexin-B3); PLXNC1 (Plexin-C1); PLXND1 (Plexin-D1); PTPRC (Receptor-type tyrosine-protein phosphatase C); TREM2 (Triggering receptor expressed on myeloid cells 2); TYROBP (TYRO protein tyrosine kinase-binding protein)